Left side:
- gibberellin A12 aldehyde [gibberellin A12 aldehyde(1−)]: CHEBI:57432; formula C20H27O3, charge -1; SMILES C=C1C[C@]23C[C@H]1CC[C@H]2[C@]1(C)CCC[C@@](C)(C(=O)[O-])[C@H]1[C@@H]3C=O
- 2-oxoglutarate [2-oxoglutarate(2−)]: CHEBI:16810; formula C5H4O5, charge -2; SMILES O=C([O-])CCC(=O)C(=O)[O-]
- O2 [dioxygen]: CHEBI:15379; formula O2, charge 0; SMILES O=O
Right side:
- gibberellin A12 [gibberellin A12(2−)]: CHEBI:58627; formula C20H26O4, charge -2; SMILES C=C1C[C@]23C[C@H]1CC[C@H]2[C@]1(C)CCC[C@@](C)(C(=O)[O-])[C@H]1[C@@H]3C(=O)[O-]
- succinate [succinate(2−)]: CHEBI:30031; formula C4H4O4, charge -2; SMILES O=C([O-])CCC(=O)[O-]
- CO2 [carbon dioxide]: CHEBI:16526; formula CO2, charge 0; SMILES O=C=O
- H(+) [hydron]: CHEBI:15378; formula H, charge 1; SMILES [H+]
Reaction SMILES (left to right): [H][C@]12CC[C@]3([H])[C@](CC1=C)(C2)[C@@H](C=O)[C@@]1([H])[C@@]3(C)CCC[C@@]1(C)C(=O)[O-].O=C([O-])CCC(=O)C(=O)[O-].O=O>>[H][C@@]12CC[C@@H]3C[C@]1(CC3=C)[C@@H](C(=O)[O-])[C@@]1([H])[C@@]2(C)CCC[C@@]1(C)C(=O)[O-].O=C([O-])CCC(=O)[O-].O=C=O.[H+]
Status: approved, chemically balanced.

Literature: PMID:9177256

These participants make up RHEA:60812: gibberellin A12 aldehyde + 2-oxoglutarate + O2 = gibberellin A12 + succinate + CO2 + H(+)
